Afegostat (USAN/INN)
KEGG drug D09576

Properties:
  Formula: C6H13NO3
  Exact mass: 147.0895
  Mol weight: 147.17

Efficacy:
  Hypoglycemic, Enhancer (beta-glucocerebrosidase)

Comment:
  Treatment of Gaucher disease

Cross-references:
  CAS: 169105-89-9
  PubChem: 124490316
  PDB-CCD: IFM[PDBj]
  LigandBox: D09576
